EC 1.1.3.18: secondary-alcohol oxidase (BRENDA)
Synonyms: AOX1, polyvinyl alcohol oxidase, PVA oxidase, SAO, secondary alcohol oxidase

Protein:
- no activity in Pseudomonas putida, no activity in Pseudomonas putida VM15A, Pseudomonas sp. VM15C, [Pseudomonas] boreopolis, Bacteria, Penicillium sp., Penicillium sp. WSH02-21, Aspergillus terreus, Pseudomonas putida 4 [Shimao 1985, Morita 1979, Shimao 1982, Sakai 1983, Shimao 1983, Qian 2004, Goswami 2013, Veteikyte 2013]
- 4 strains isolated from oil polluted soil; Pseudomonas putida [Veteikyte 2013]
- CCM 7450, growth and PVA degradation supported by co-isolated strain Rhodococcus erythropolis OT3; Sphingomonas sp. [Vaclavkova 2007]
- O-3; Pseudomonas sp., Pseudomonas sp. O-3 [Sakai 1986, Shimao 1985, Kawagoshi 1997, Suzuki 1976, Suzuki 1978, Shimao 1982]
- mixed culture of 3 different soil bacteria; Bacteria [Sakai 1985]
- symbiotic mixed culture of VM15C with Pseudomonas putida VM15A producing the growth factor A; Pseudomonas sp. [Shimao 1983]
- symbiotic mixed culture of VM15C with Pseudomonas putida VM15A producing the growth factor A; O-3; Pseudomonas sp. [Shimao 1985]
- unidentified strain; Pseudomonas sp. [Morita 1977, Morita 1979]
- unidentified strain; O-3; Pseudomonas sp. [Suzuki 1978]
- var. povalolyticus PH; Brevundimonas vesicularis [Kawagoshi 1997]
- aox1 (T2M2J4) (cf. EC 1.1.3.13); Phanerodontia chrysosporium [Tjallinks 2021]

Natural substrates and products:
- inducible enzyme; Penicillium sp., Penicillium sp. WSH02-21 [Qian 2004]
- 2-butanol + O2 -> butan-2-one + H2O2; Pseudomonas putida, Pseudomonas putida 4 [Veteikyte 2013]
- 2-propanol + O2 -> propan-2-one + H2O2; Pseudomonas putida, Pseudomonas putida 4 [Veteikyte 2013]
- polyvinyl alcohol + O2 -> polyvinylketone + H2O2; Sphingomonas sp. [Vaclavkova 2007]

Substrates and products:
- enzyme acts both on secondary alcohols, and on primary alcohols, reaction of EC 1.1.3.13. By selective oxidation of the (S)-alcohols, the (R)-alcohols can be obtained in high enantiopurity; Phanerodontia chrysosporium [Tjallinks 2021]
- no activity with primary aliphatic alcohols; i.e. methanol, ethanol, 1-butanol, 1-pentanol and 1-hexanol, and no activity with 1-phenylethanol; Pseudomonas putida, Pseudomonas putida 4 [Veteikyte 2013]
- 1,10-decanediol + O2 -> 1,10-decanedione + H2O2; Pseudomonas sp., Bacteria [Morita 1977, Sakai 1985]
- 1,2,6-hexanetriol + O2 -> 1,2,6-hexanetrione + H2O2; Pseudomonas sp., Bacteria [Morita 1979, Shimao 1983, Sakai 1985]
- 1,2-butanediol + O2 -> 1,2-butanedione + H2O2; Bacteria [Sakai 1985]
- 1,2-hexanediol + O2 -> 1,2-hexanedione + H2O2; Pseudomonas sp. [Morita 1979]
- 1,2-propanediol + O2 -> 1,2-propanedione + H2O2; Pseudomonas sp., Brevundimonas vesicularis, Bacteria [Kawagoshi 1997, Morita 1979, Sakai 1985]
- 1,3-butanediol + O2 -> 1,3-butanedione + H2O2; Brevundimonas vesicularis [Kawagoshi 1997]
- 1,3-cyclohexanediol + O2 -> 1,3-cyclohexanedione + H2O2; Pseudomonas sp., Bacteria [Morita 1979, Sakai 1985]
- 1,4-benzenedimethanol + O2 -> benzene-1,4-dicarbaldehyde + H2O2; Pseudomonas sp., Bacteria [Morita 1979, Sakai 1985]
- 1,4-butanediol + O2 -> 1,4-butanedione + H2O2; Brevundimonas vesicularis, Bacteria [Kawagoshi 1997, Sakai 1985]
- 1,5-pentanediol + O2 -> 1,5-pentanedione + H2O2; Pseudomonas sp., Bacteria [Morita 1977, Morita 1979, Sakai 1985]
- 1,6-hexanediol + O2 -> 1,6-hexanedione + H2O2; Pseudomonas sp., Bacteria [Morita 1977, Sakai 1985]
- 1,8-octanediol + O2 -> 1,8-octanedione + H2O2; Pseudomonas sp., Bacteria [Morita 1977, Suzuki 1978, Sakai 1985]
- 1-butanol + O2 -> n-butanal + H2O2; Pseudomonas sp., Brevundimonas vesicularis, Bacteria [Kawagoshi 1997, Morita 1977, Sakai 1985]
- 1-decanol + O2 -> n-decanal + H2O2; Pseudomonas sp. [Morita 1977, Morita 1979]
- 1-heptanol + O2 -> n-heptanal + H2O2; Pseudomonas sp., Bacteria [Morita 1977, Morita 1979, Sakai 1985]
- 1-hexanol + O2 -> n-hexanal + H2O2; Pseudomonas sp., Bacteria [Morita 1977, Sakai 1985]
- 1-indanol + O2 -> 1-indanone + H2O2; Phanerodontia chrysosporium [Tjallinks 2021]
- 1-nonanol + O2 -> n-nonanal + H2O2; Pseudomonas sp., Bacteria [Morita 1977, Sakai 1985]
- 1-pentanol + O2 -> n-pentanal + H2O2; Pseudomonas sp., Bacteria [Morita 1977, Morita 1979, Sakai 1985]
- 1-phenylethanol + O2 -> 1-phenylthanone + H2O2; Phanerodontia chrysosporium [Tjallinks 2021]
- 1-propanol + O2 -> n-propanal + H2O2; Pseudomonas sp., Bacteria [Morita 1977, Morita 1979, Sakai 1985]
- 2,4-pentanediol + O2 -> 2,4-pentanedione + H2O2; Brevundimonas vesicularis [Kawagoshi 1997]
- 2,5-hexanediol + O2 -> 2,5-hexanedione + H2O2; Pseudomonas sp., Brevundimonas vesicularis, Pseudomonas sp. O-3, Pseudomonas sp. VM15C, Bacteria [Kawagoshi 1997, Morita 1979, Shimao 1983, Sakai 1985]
- 2-butanol + O2 -> 2-butanone + H2O2; Pseudomonas sp., Brevundimonas vesicularis, Bacteria [Kawagoshi 1997, Morita 1977, Morita 1979, Sakai 1985]
- 2-decanol + O2 -> 2-decanone + H2O2; Pseudomonas sp., Bacteria [Morita 1977, Morita 1979, Sakai 1985]
- 2-heptanol + O2 -> 2-heptanone + H2O2; Pseudomonas sp., Brevundimonas vesicularis, Bacteria [Kawagoshi 1997, Morita 1977, Suzuki 1978, Morita 1979, Sakai 1985]
- 2-hexanol + O2 -> 2-hexanone + H2O2; Pseudomonas sp., Brevundimonas vesicularis, Pseudomonas sp. O-3, Pseudomonas sp. VM15C, Bacteria [Kawagoshi 1997, Morita 1977, Suzuki 1978, Morita 1979, Shimao 1983, Sakai 1985]
- 2-hexanol + O2 -> hexan-2-one + H2O2 (low activity); Pseudomonas putida, Pseudomonas putida 4 [Veteikyte 2013]
- 2-nonanol + O2 -> 2-nonanone + H2O2; Pseudomonas sp., Bacteria [Morita 1977, Morita 1979, Sakai 1985]
- 2-octanol + O2 -> 2-octanone + H2O2; Pseudomonas sp., Brevundimonas vesicularis, Bacteria [Kawagoshi 1997, Morita 1977, Morita 1979, Sakai 1985]
- 2-octanol + O2 -> octan-2-one + H2O2; Aspergillus terreus [Goswami 2013]
- 2-octanol + O2 -> octan-2-one + H2O2 (low activity); Pseudomonas putida, Pseudomonas putida 4 [Veteikyte 2013]
- 2-pentanol + O2 -> 2-pentanone + H2O2; Pseudomonas sp., Brevundimonas vesicularis, Pseudomonas sp. O-3, Bacteria, Phanerodontia chrysosporium [Kawagoshi 1997, Morita 1977, Suzuki 1978, Morita 1979, Sakai 1985, Tjallinks 2021]
- 2-propanol + O2 -> 2-propanone + H2O2; Pseudomonas sp., Brevundimonas vesicularis, Pseudomonas sp. VM15C, Bacteria [Kawagoshi 1997, Morita 1977, Morita 1979, Shimao 1983, Sakai 1985]
- 2-propanol + O2 -> propan-2-one + H2O2; Aspergillus terreus [Goswami 2013]
- 3-butyn-2-ol + O2 -> 3-butyn-2-one + H2O2; Phanerodontia chrysosporium [Tjallinks 2021]
- 3-heptanol + O2 -> 3-heptanone + H2O2; Pseudomonas sp., Brevundimonas vesicularis, Pseudomonas sp. O-3, Bacteria [Kawagoshi 1997, Morita 1977, Suzuki 1978, Morita 1979, Sakai 1985]
- 3-hexanol + O2 -> 3-hexanone + H2O2; Pseudomonas sp., Brevundimonas vesicularis, Pseudomonas sp. O-3, Bacteria [Kawagoshi 1997, Morita 1977, Suzuki 1978, Morita 1979, Sakai 1985]
- 3-hydroxy-5-nonanone + O2 -> nonan-3,5-dione + H2O2; Pseudomonas sp. [Sakai 1986]
- 3-nonanol + O2 -> 3-nonanone + H2O2; Pseudomonas sp., Bacteria [Morita 1977, Morita 1979, Sakai 1985]
- 3-octanol + O2 -> 3-octanone + H2O2; Pseudomonas sp., Bacteria [Morita 1977, Morita 1979, Sakai 1985]
- 3-octanol + O2 -> octan-3-one + H2O2; Aspergillus terreus [Goswami 2013]
- 3-pentanol + O2 -> 3-pentanone + H2O2; Pseudomonas sp., Brevundimonas vesicularis, Bacteria [Kawagoshi 1997, Morita 1979, Shimao 1983, Sakai 1985]
- 4,6-nonanediol + O2 -> 4,6-nonanedione + 6-hydroxy-4-nonanone + H2O2 (2 reaction products detected by gas chromatography); Pseudomonas sp. [Sakai 1986]
- 4-decanol + O2 -> 4-decanone + H2O2; Pseudomonas sp., Brevundimonas vesicularis, Pseudomonas sp. O-3, Bacteria [Kawagoshi 1997, Morita 1977, Morita 1979, Sakai 1985]
- 4-heptanol + O2 -> 4-heptanone + H2O2; Pseudomonas sp., Brevundimonas vesicularis, Pseudomonas sp. O-3, [Pseudomonas] boreopolis, Pseudomonas sp. VM15C, Bacteria [Kawagoshi 1997, Morita 1977, Suzuki 1978, Morita 1979, Shimao 1983, Sakai 1985]
- 4-hydroxy-2-nonanone + O2 -> nonan-2,4-dione + H2O2; Pseudomonas sp. [Sakai 1986]
- 4-nonanol + O2 -> 4-nonanone + H2O2; Pseudomonas sp., Bacteria [Morita 1977, Morita 1979, Sakai 1985]
- 4-octanol + O2 -> 4-octanone + H2O2; Pseudomonas sp., Bacteria [Morita 1977, Morita 1979, Sakai 1985]
- 5-decanol + O2 -> 5-decanone + H2O2; Pseudomonas sp., Bacteria [Morita 1977, Morita 1979, Sakai 1985]
- 5-hydroxy-3-heptanone + O2 -> heptan-3,5-dione + H2O2; Pseudomonas sp. [Sakai 1986]
- 5-nonanol + O2 -> 5-nonanone + H2O2; Pseudomonas sp., Bacteria [Morita 1977, Morita 1979, Sakai 1985]
- 6-hydroxy-4-nonanone + O2 -> 4,6-nonanedione + H2O2; Pseudomonas sp. [Sakai 1986]
- 6-hydroxy-4-nonanone + O2 -> nonan-4,6-dione + H2O2; Pseudomonas sp. [Sakai 1986]
- 6-undecanol + O2 -> 6-undecanone + H2O2; Pseudomonas sp., Bacteria [Morita 1979, Sakai 1985]
- 7-hydroxy-5-dodecanone + O2 -> dodecan-5,7-dione + H2O2; Pseudomonas sp. [Sakai 1986]
- 8-hydroxy-6-tridecanone + O2 -> tridecan-6,8-dione + H2O2; Pseudomonas sp. [Sakai 1986]
- benzyl alcohol + O2 -> benzaldehyde + H2O2; Pseudomonas sp., Brevundimonas vesicularis [Kawagoshi 1997, Morita 1979]
- catechol + O2 -> o-benzoquinone + H2O2; Brevundimonas vesicularis [Kawagoshi 1997]
- cyclohexanol + O2 -> cyclohexanone + H2O2; Pseudomonas sp., Brevundimonas vesicularis, Bacteria [Kawagoshi 1997, Suzuki 1978, Morita 1979, Sakai 1985]
- cyclooctanol + O2 -> cyclooctanone + H2O2; Aspergillus terreus [Goswami 2013]
- isoamyl alcohol + O2 -> ? + H2O2; Aspergillus terreus [Goswami 2013]
- l-menthol + O2 -> menthone + H2O2; Brevundimonas vesicularis [Kawagoshi 1997]
- octanol + O2 -> n-octanal + H2O2; Bacteria [Sakai 1985]
- phenethyl alcohol + O2 -> phenylacetaldehyde + H2O2; Bacteria [Sakai 1985]
- polyvinyl alcohol + 2,6-dichlorophenolindophenol -> polyvinylketone + reduced 2,6-dichlorophenolindophenol; Pseudomonas sp., Bacteria [Shimao 1983, Sakai 1985]
- polyvinyl alcohol + cytochrome c -> polyvinylketone + reduced cytochrome c; Bacteria [Sakai 1985]
- polyvinyl alcohol + ferricyanide -> polyvinylketone + ferrocyanide; Pseudomonas sp., Bacteria [Shimao 1983, Sakai 1985]
- polyvinyl alcohol + NAD+ -> polyvinylketone + H2O2; Bacteria [Sakai 1985]
- polyvinyl alcohol + NADP+ -> polyvinylketone + H2O2; Bacteria [Sakai 1985]
- polyvinyl alcohol + nitro blue tetrazolium -> polyvinylketone + reduced nitro blue tetrazolium; Pseudomonas sp., Bacteria [Shimao 1983, Sakai 1985]
- polyvinyl alcohol + O2 -> polyvinylketone + H2O2; Pseudomonas sp., Brevundimonas vesicularis, Pseudomonas sp. O-3, [Pseudomonas] boreopolis, Bacteria, Pseudomonas sp. VM15C, Penicillium sp., Penicillium sp. WSH02-21 [Sakai 1986, Kawagoshi 1997, Suzuki 1976, Morita 1977, Suzuki 1978, Morita 1979, Sakai 1983, Shimao 1983, Sakai 1985, Qian 2004]
- polyvinyl alcohol + O2 -> polyvinylketone + H2O2 (PVA 500); Pseudomonas sp. [Suzuki 1978]
- polyvinyl alcohol + O2 -> polyvinylketone + H2O2 (symbiotic biodegradation of polyvinyl alcohol analyzed, measured by hydrogen peroxide production); Sphingomonas sp. [Vaclavkova 2007]
- polyvinyl alcohol + O2 -> polyvinylketone + H2O2 (vinyl alcohol oligomers of various sizes); Pseudomonas sp. [Sakai 1986]
- polyvinyl alcohol + phenazine ethosulfate -> polyvinylketone + reduced phenazine ethosulfate; Pseudomonas sp. [Shimao 1983]
- sec-phenethyl alcohol + O2 -> 1-phenylethanone + H2O2; Pseudomonas sp., Bacteria [Morita 1979, Sakai 1985]
- tert-butanol + O2 -> tert-butanone + H2O2; Pseudomonas sp. [Morita 1979]

Cofactors:
- FAD; Phanerodontia chrysosporium [Tjallinks 2021]

Metals and ions:
- Ca2+ (relative activity 106%); Brevundimonas vesicularis [Kawagoshi 1997]
- Co2+ (catalyzes the decompositon of H2O2); Pseudomonas sp. [Morita 1979]
- Cu2+ (catalyzes the decompositon of H2O2); Pseudomonas sp. [Morita 1979]
- Cu2+ (cofactor); Pseudomonas sp. [Suzuki 1976]
- Fe2+ (cofactor); Pseudomonas sp. [Suzuki 1976]
- Fe2+ (contains 1 atom non-heme iron per molecule, catalyzes the decomposition of H2O2); Pseudomonas sp., Brevundimonas vesicularis, Bacteria [Kawagoshi 1997, Suzuki 1978, Morita 1979, Sakai 1985]
- Mg2+ (relative activity 103%); Brevundimonas vesicularis [Kawagoshi 1997]

Activators (+):
- yet unknown growth factor supplied by co-isolated Rhodococcus erythropolis strain; Sphingomonas sp. [Vaclavkova 2007]
- 2,4-dinitrophenol (activity 101.6%); Pseudomonas sp. [Suzuki 1976]
- 8-hydroxyquinoline (1 mM, relative activity 110%); Bacteria [Sakai 1985]
- alpha,alpha'-dipyridyl (activity 102%); Pseudomonas sp. [Suzuki 1976]
- iodoacetamide (1 mM, relative activity 101%); Bacteria [Sakai 1985]
- KCN (1 mM, relative activity 101%); Bacteria [Sakai 1985]
- Monoiodoacetic acid (activity 102.5%); Pseudomonas sp. [Suzuki 1976]
- Na3AsO3 (activity 101.4%); Pseudomonas sp. [Suzuki 1976]
- NaN3 (1 mM, relative activity 102%); Bacteria [Sakai 1985]

Inhibitors (-):
- BaCl2; Pseudomonas sp., Aspergillus terreus [Shimao 1983, Goswami 2013]
- Co2+; Pseudomonas sp., Aspergillus terreus [Suzuki 1976, Suzuki 1978, Goswami 2013]
- Cu2+ (weak inhibition); Brevundimonas vesicularis [Kawagoshi 1997]
- EDTA; Pseudomonas sp. [Suzuki 1976, Suzuki 1978]
- EDTA (weak inhibition); Brevundimonas vesicularis, Pseudomonas sp. [Kawagoshi 1997, Morita 1979, Shimao 1983]
- Fe2+; Aspergillus terreus [Goswami 2013]
- Fe2+ (strongly inhibited by); Brevundimonas vesicularis [Kawagoshi 1997]
- Hg2+; Brevundimonas vesicularis, Pseudomonas sp., Bacteria [Kawagoshi 1997, Sakai 1985]
- Hg2+ (weak inhibition); Pseudomonas sp. [Morita 1979]
- HgCl2; Pseudomonas sp. [Shimao 1983]
- hydroxylamine; Pseudomonas sp., Aspergillus terreus [Suzuki 1976, Suzuki 1978, Goswami 2013]
- iodoacetamide; Brevundimonas vesicularis [Kawagoshi 1997]
- MnCl2; Pseudomonas sp., Aspergillus terreus [Shimao 1983, Goswami 2013]
- Ni2+; Pseudomonas sp. [Suzuki 1976, Suzuki 1978]
- NiCl2; Pseudomonas sp., Aspergillus terreus [Shimao 1983, Goswami 2013]
- o-phenanthroline; Pseudomonas sp., Aspergillus terreus [Morita 1979, Goswami 2013]
- o-phenanthroline (weak inhibition); [Pseudomonas] boreopolis [Morita 1979]
- Pb2+ (weak inhibition); Pseudomonas sp. [Morita 1979]
- salicylaldoxine; Pseudomonas sp., Aspergillus terreus [Suzuki 1976, Suzuki 1978, Goswami 2013]
- Sn2+; Aspergillus terreus [Goswami 2013]
- Sn2+ (strongly inhibited by); Brevundimonas vesicularis [Kawagoshi 1997]
- Thiourea; Brevundimonas vesicularis [Kawagoshi 1997]
- Zn2+; Aspergillus terreus [Goswami 2013]
- Zn2+ (weak inhibition); Pseudomonas sp. [Morita 1979]

KM:
- 1 mM for polyvinyl alcohol; Pseudomonas sp. [Shimao 1983]
- 11 mM for 4-heptanol; Pseudomonas sp. [Shimao 1983]

Specific activity:
- 0.0018 µmol/min/mg (in association with the co-isolated Rhodococcus erythropolis strain, isolate able to degrade 500 mg of polyvinyl alcohol per litre in 2 weeks, no oxidase activity on 2-butanol, 2,4-pentanediol, 2-hexanol, 2-heptanol detected); Sphingomonas sp. [Vaclavkova 2007]
- 0.7 µmol/min/mg; Brevundimonas vesicularis [Kawagoshi 1997]
- 1.38 µmol/min/mg; Pseudomonas sp. [Shimao 1983]
- 1.5 µmol/min/mg; Pseudomonas sp. [Morita 1979]
- 22.73 µmol/min/mg; Pseudomonas sp. [Suzuki 1976]
- 3.8 µmol/min/mg; Bacteria [Sakai 1985]

Expression:
- up-regulated (2-butanol induces the enzyme); Pseudomonas putida [Veteikyte 2013]

Localisation:
- activity associated with cells of co-isolated degrader strain Rhodococcus erythropolis; Sphingomonas sp. [Vaclavkova 2007]
- cytoplasm; Pseudomonas sp. [Shimao 1985, Shimao 1982]
- cytosol; Pseudomonas sp. [Shimao 1982, Shimao 1983]
- extracellular; Pseudomonas sp., Brevundimonas vesicularis, Penicillium sp., Aspergillus terreus [Shimao 1985, Kawagoshi 1997, Suzuki 1978, Shimao 1983, Qian 2004, Goswami 2013]
- extracellular (the enzyme is secreted to soil); Pseudomonas putida [Veteikyte 2013]
- intracellular; Pseudomonas sp. [Shimao 1983]
- membrane (membrane-bound); Pseudomonas sp. [Shimao 1985]
- membrane (membranous matrix); Pseudomonas sp. [Shimao 1985, Shimao 1982, Shimao 1983]
- periplasm; Pseudomonas sp. [Shimao 1985]

Source tissue:
- high SAO activity is observed in the lag phase; Pseudomonas putida [Veteikyte 2013]
- culture medium (inducible enzyme); Penicillium sp. [Qian 2004]

Variants:
- F101S (variant is less capable of converting the (S)-alcohols and does not convert any of the (R)-alcohols); Phanerodontia chrysosporium [Tjallinks 2021]
- L317F (mutant displays low or no significant activity with secondary alcohols and/or lower enantioselectivity than wild-type); Phanerodontia chrysosporium [Tjallinks 2021]
- T315S (mutant displays low or no significant activity with secondary alcohols and/or lower enantioselectivity than wild-type); Phanerodontia chrysosporium [Tjallinks 2021]
- W560F (mutant displays low or no significant activity with secondary alcohols and/or lower enantioselectivity than wild-type); Phanerodontia chrysosporium [Tjallinks 2021]

Subunits:
- monomer; Pseudomonas sp., Aspergillus terreus [Kawagoshi 1997, Goswami 2013]
- monomer (1 * 45000, SDS-PAGE); Bacteria [Sakai 1985]
- monomer (1 * 50500, SDS-PAGE); Pseudomonas sp. [Morita 1979]
- monomer (1 * 85000, SDS-PAGE); Brevundimonas vesicularis [Kawagoshi 1997]

Molecular weight:
- 26000 Da (gel filtration); Pseudomonas sp. [Suzuki 1976, Suzuki 1978]
- 38500 Da (sedimentation equilibrium analysis, gel filtration Sephadex G-100); Bacteria [Sakai 1985]
- 40000 Da (gel filtration); Bacteria [Sakai 1985]
- 45000 Da (1 * 45000, SDS-PAGE); Bacteria [Sakai 1985]
- 49500 Da (sedimentation equilibrium); Pseudomonas sp. [Morita 1979]
- 50000 Da; Bacteria [Sakai 1985]
- 50000 Da (gel filtration); Pseudomonas sp. [Morita 1979]
- 50500 Da (SDS-PAGE); Pseudomonas sp. [Morita 1979]
- 75000 Da (gel filtration); Brevundimonas vesicularis [Kawagoshi 1997]
- 85000 Da (SDS-PAGE); Brevundimonas vesicularis [Kawagoshi 1997]

pH optimum:
- 10; Brevundimonas vesicularis [Kawagoshi 1997]
- 6.5-7.5; Pseudomonas sp. [Morita 1977]
- 7; Pseudomonas sp., Bacteria [Morita 1979, Sakai 1985]
- 7 (assay at); Pseudomonas putida [Veteikyte 2013]
- 8-8.4; Pseudomonas sp. [Shimao 1983]
- 9; Pseudomonas sp. [Suzuki 1976]
- 9.6 (purified enzyme); Pseudomonas sp. [Shimao 1983]

pH range:
- 5-10; Pseudomonas sp. [Morita 1979]
- 6.5-10; Aspergillus terreus [Goswami 2013]

Temperature optimum:
- 25 °C (assay at); Pseudomonas putida [Veteikyte 2013]
- 40 °C; Pseudomonas sp., Brevundimonas vesicularis [Kawagoshi 1997, Suzuki 1976]
- 40-50 °C; Aspergillus terreus [Goswami 2013]
- 45 °C; Pseudomonas sp., Bacteria [Morita 1977, Shimao 1983, Sakai 1985]
- 50 °C; Pseudomonas sp. [Morita 1979]

Temperature range:
- 20-60 °C; Pseudomonas sp. [Morita 1979]
- 30-50 °C; Pseudomonas sp. [Suzuki 1976]

pH stability:
- 4.5-9 (stable between); [Pseudomonas] boreopolis [Morita 1979]
- 5-11 (stable in this range at 5°C, above pH 11 activity decreases rapidly); Pseudomonas sp. [Suzuki 1976]
- 5-9 (stable between); Bacteria [Sakai 1985]
- 6-10 (stable between); Brevundimonas vesicularis [Kawagoshi 1997]

Thermal stability:
- 45 °C (stable at temperatures below, completely inactivated at 75°C); Bacteria [Sakai 1985]
- 45 °C (stable up to); Brevundimonas vesicularis [Kawagoshi 1997]
- 50 °C (stable below); Pseudomonas sp. [Morita 1979]
- 50 °C (stable up to, activity completely lost at 75°C); Pseudomonas sp. [Suzuki 1976]
- 70 °C (activity remains 100% below 50°C, completely lost at 70°C); Pseudomonas sp. [Morita 1979]

Crystal structure:
- in silico docking studies. Several hydrophobic and aromatic residues in the substrate binding site create a cavity in which the substrates can comfortably undergo van der Waals and pi-stacking interactions. Consequently, oxidation of the secondary alcohols is restricted to one of the two enantiomers; Phanerodontia chrysosporium [Tjallinks 2021]

Application:
- synthesis (enzyme cartalyzes selective oxidation of several secondary (S)-alcohols, so the (R)-alcohols are obtained from racemic mixtures in high enantiopurity); Phanerodontia chrysosporium [Tjallinks 2021]

Names used:
- AOX1; Phanerodontia chrysosporium [Tjallinks 2021]
- PVA oxidase; Brevundimonas vesicularis [Kawagoshi 1997]
- SAO; Aspergillus terreus, Pseudomonas putida [Goswami 2013, Veteikyte 2013]
- secondary alcohol oxidase; Pseudomonas putida [Veteikyte 2013]

Organism:
- mixed culture of 3 different soil bacteria; Bacteria [Sakai 1983]

References:
[Sakai 1986] Sakai, K.; Hamada, N.; Watanabe, Y. Degradation mechanism of poly(vinyl alcohol) by successive reactions of secondary alcohol oxidase and beta-diketone hydrolase from Pseudomonas sp. (1986), Agric. Biol. Chem., 50, 989-996.
[Shimao 1985] Shimao, M.; Nishimura, Y.; Kato, N.; Sakazawa, C. Localization of polyvinyl alcohol oxidase produced by a bacterial symbiont, Pseudomonas sp. strain VM15C (1985), Appl. Environ. Microbiol., 49, 8-10.
[Kawagoshi 1997] Kawagoshi, Y.; Fujita, M. Purification and properties of polyvinyl alcohol oxidase with broad substrate range obtained from Pseudomonas vesicularis var. povalolyticus PH (1997), World J. Microbiol. Biotechnol., 13, 273-277.
[Suzuki 1976] Suzuki, T. Purification and some properties of polyvinyl alcohol-degrading enzyme produced by Pseudomonas O-3 (1976), Agric. Biol. Chem., 40, 497-504.
[Morita 1977] Morita, M.; Watanabe, Y. A secondary alcohol oxidase: a component of a polyvinyl alcohol degrading enzyme preparation (1977), Agric. Biol. Chem., 41, 1535-1537.
[Suzuki 1978] Suzuki, T. Oxidation of secondary alcohols by polyvinyl alcohol-degrading enzyme produced by Pseudononas O-3 (1978), Agric. Biol. Chem., 42, 1187-1194.
[Morita 1979] Morita, M.; Hamada, N.; Sakai, K.; Watanabe, Y. Purification and properties of secondary alcohol oxidase from a strain of Pseudomonas (1979), Agric. Biol. Chem., 43, 1225-1235.
[Shimao 1982] Shimao, M.; Taniguchi, Y.; Shikata, S.; Kato, N.; Sakazawa, C. Production of polyvinyl alcohol oxidase by a symbiotic mixed culture (1982), Appl. Environ. Microbiol., 44, 28-32.
[Sakai 1983] Sakai, K.; Hamada, N.; Watanabe, Y. Separation of secondary alcohol oxidase and oxidized poly(vinyl alcohol) hydrolase by hydrophobic and dye-ligand chromatographies (1983), Agric. Biol. Chem., 47, 153-155.
[Shimao 1983] Shimao, M.; Tsuda, T.; Takahashi, M.; Kato, N.; Sakazawa, C. Purification of membrane-bound polyinyl alcohol oxidase in Pseudomonas sp. VM15C (1983), FEMS Microbiol. Lett., 20, 429-433.
[Sakai 1985] Sakai, K.; Hamada, N.; Watanabe, Y. Purification and properties of secondary alcohol oxidase with an acidic isoelectric point (1985), Agric. Biol. Chem., 49, 817-825.
[Qian 2004] Qian, D.; Du, G.; Chen, J. Isolation and culture characterization of a new polyvinyl alcohol-degrading strain: Penicillium sp. WSH02-21 (2004), World J. Microbiol. Biotechnol., 20, 587-591.
[Vaclavkova 2007] Vaclavkova, T.; Ruzicka, J.; Julinova, M.; Vicha, R.; Koutny, M. Novel aspects of symbiotic (polyvinyl alcohol) biodegradation (2007), Appl. Microbiol. Biotechnol., 76, 911-917.
[Goswami 2013] Goswami, P.; Chinnadayyala, S.S.; Chakraborty, M.; Kumar, A.K.; Kakoti, A. An overview on alcohol oxidases and their potential applications (2013), Appl. Microbiol. Biotechnol., 97, 4259-4275.
[Veteikyte 2013] Veteikyte, A.; Astrauskaite, M.; Gruskiene, R.; Tekoriene, R.; Matijosyte, I. Secondary alcohol oxidase activity identified in genus of Pseudomonas isolated from the oil polluted soil (2013), Biocatal. Agricult. Biotechnol., 2, 89-95.
[Tjallinks 2021] Tjallinks, G.; Martin, C.; Fraaije, M. Enantioselective oxidation of secondary alcohols by the flavoprotein alcohol oxidase from Phanerochaete chrysosporium (2021), Arch. Biochem. Biophys., 704, 108888 .